MNXR121911: RXN-7202.c

Reaction: 1D-myo-inositol 3,4-bisphosphate + H(+) + ADP = 1D-myo-inositol 3-phosphate + ATP
Mass and charge balanced.
Compounds:
- 1D-myo-inositol 3,4-bisphosphate (MNXM1102961; chebi:83241), C6H10O12P2, charge -4, SMILES O=P([O-])([O-])O[C@H]1[C@H](O)[C@@H](O)[C@H](O)[C@H](O)[C@@H]1OP(=O)([O-])[O-]
- H(+) (MNXM1; mnx:PROTON), H, charge 1, SMILES [H+]
- ADP (MNXM40333; chebi:456216), C10H12N5O10P2, charge -3, SMILES NC1=NC=NC2=C1N=CN2[C@@H]1O[C@H](COP(=O)([O-])OP(=O)([O-])[O-])[C@@H](O)[C@H]1O
- 1D-myo-inositol 3-phosphate (MNXM1364686; chebi:58401), C6H11O9P, charge -2, SMILES O=P([O-])([O-])O[C@@H]1[C@@H](O)[C@H](O)[C@@H](O)[C@H](O)[C@@H]1O
- ATP (MNXM3; chebi:30616), C10H12N5O13P3, charge -4, SMILES NC1=NC=NC2=C1N=CN2[C@@H]1O[C@H](COP(=O)([O-])OP(=O)([O-])OP(=O)([O-])[O-])[C@@H](O)[C@H]1O

The same reaction in each source database:
- MetaCyc RXN-7202: 1D-myo-inositol 3-monophosphate + ATP => H+ + D-myo-inositol (3,4)-bisphosphate + ADP
- ModelSEED rxn24259 (RXN-7202.c): ATP + Inositol 3-phosphate = ADP + H+ + Inositol 3,4-bisphosphate
- ModelSEED rxn33216 (RXN-7202; rxn1229_m): ATP + Inositol 3-phosphate = ADP + H+ + Inositol 3,4-bisphosphate
- ModelSEED rxn33313 (RXN-7202; rxn1229_p): ATP + Inositol 3-phosphate = ADP + H+ + Inositol 3,4-bisphosphate
